Organism: Desulfovibrio salexigens DSM 2638
Source: RegPrecise 3
Regulator type: Transcription factor
Size: 3 genes in 2 operons
Method: comparative genomics reconstruction; positions are relative to the first gene's start codon

Regulated operons:
- Desal_2984. Site: CGTCATTTCATTGACA at -116 (score 5.3). Genes: Desal_2984: sigma-54 dependent transcriptional regulator, Fis family.
- Desal_2827-Desal_2826. Site: CGTCGCTTTCTTGACG at -433 (score 4.6). Genes: Desal_2827: hypothetical protein; Desal_2826: hypothetical protein.

Regulon: DVU2894 regulon
Biological process: Motility
Regulator family: Fis
Regulator locus tag: Desal_2984
Regulog: DVU2894 - Desulfovibrionales
